Organism: Homo sapiens

Complexes listed under this subunit:
- NIAP homotetramer complex: [this subunit] [CORUM; PMID 15280366]

Subunit: NAIP